L-pyrrolysine biosynthesis: steps and enzymes across species

Class: Amino-acid biosynthesis. Curated in 3 organisms.

Members:
- 3-methyl-D-ornithine--L-lysine ligase (EC 6.3.2.59), 3 proteins: (3R)-3-methyl-D-ornithine + L-lysine + ATP = (3R)-3-methyl-D-ornithyl-N(6)-L-lysine + ADP + phosphate + H(+)
- 3-methylornithine synthase (EC 5.4.99.58), 2 proteins: L-lysine = (3R)-3-methyl-D-ornithine
- Pyrrolysine synthase (EC 1.4.1.-), 2 proteins: (3R)-3-methyl-D-ornithyl-N(6)-L-lysine + NAD(+) = L-pyrrolysine + NH4(+) + NADH + 2 H(+)
